Seishoekkito
KEGG drug D06997

Properties:
* Component: Atractylodes lancea rhizome, Ginseng, Ophiopogon tuber, Astragalus root, Citrus unshiu peel, Japanese angelica root, Phellodendron bark, Glycyrrhiza, Schisandra fruit

Efficacy:
* Analeptic, Antidiarrheal, Digestant

Classification:
* Therapeutic category of drugs in Japan > 5  Crude drugs and Chinese medicine formulations > 52  Traditional Chinese medicines > 520  Traditional Chinese medicines > 5200  Traditional Chinese medicines
* Risk category of Japanese OTC drugs > Second-class OTC drugs > TCM formulas > Seishoekkito
* Traditional Chinese Medicine in Japan > Formulas > Formulas for stomach > Antidiarrheal and antiemetic formulas
* Traditional Chinese Medicine in Japan > Formulas > Formulas for Qi > Formulas for replenishing Qi

Comment:
* Therapeutic category: 5200
* Product: D06997<JP>

Cross-references:
* PubChem: 51091339
